Type: protein
Organism: Homo sapiens

Curated causal relations that act on it:
1. ATP(4-) (small molecule) up-regulates the activity of [this protein] by chemical activation.
  Evidence (PMID 31160049; Homo sapiens, HEK-293A cell; Ligand-GPCR dataset): Here we systematically quantified ligand-induced interactions between 148 GPCRs and all 11 unique G alpha subunit C-termini. For each receptor, we probed chimeric G alpha subunit activation via a transforming growth factor-alpha (TGF alpha) shedding response in HEK293 cells lacking endogenous Gq/11- and G12/13- signaling.   We defined positive coupling if any member of the subfamily scored LogRAi ≥ -1 and negative coupling if all of the members scored LogRAi < -1 (Figure 3A-B). ROC analysis gives AUC = 0.78 (Figure S4A) when considering high-confidence known coupling data and suggested a threshold of LogRAi ≥ -1.0 for defining true couplings.   The score associated to this interaction has a LogRAi ≥ -1.0.

Regulated entity: P2RY2
Identifier: P41231
Protein name: P2Y purinoceptor 2